Relations of Homo sapiens DCP2 in Comparative Toxicogenomics Database, through Pathway Commons
This database curates links between chemicals and genes. Its gene-to-gene pairs are inferred by rule, often only because both genes are linked to the same chemical, so the cited papers may not show a direct effect.

DCP2 has its state changed by AQP7 [PMID 11972053, 32406909]; AQP9 [PMID 11972053, 19341753, 32406909]; AS3MT [PMID 28537708, 32406909]; CTSL [PMID 23968587, 32406909]; GSTO1 [PMID 16930657, 32406909]; PNP [PMID 12928150, 19248796, 32406909]; SLCO1B1 [PMID 16479312, 32406909].
DCP2 is affected by 2,3,7,8-tetrachlorodibenzodioxine [PMID 21632981, 33387578]; 2-methylcholine [PMID 21179406]; CGP 52608 [PMID 28238834]; FR900359 [PMID 37730182]; Gold [PMID 25523186]; Resveratrol [PMID 23557933]; Zinc deficiency [PMID 18593933]; aflatoxin B1 [PMID 27153756]; arsenite(3-) [PMID 32406909]; atrazine [PMID 22378314]; benzo[a]pyrene [PMID 27901495]; coumarin [PMID 35688186]; cyclosporin A [PMID 25562108]; isobutanol [PMID 29432896]; methyl methanesulfonate [PMID 23649840]; methylparaben [PMID 31745603]; sodium arsenite [PMID 29319823]; sunitinib [PMID 31533062]; trichostatin A [PMID 24935251]; urethane [PMID 28818685]; valproic acid [PMID 23179753, 29154799, 29427782].
DCP2 is in a complex with G3BP1; RORA.